Pathway figure: Phenylpropanoid pathway
Paper: The Regulation of Adaptation to Cold and Drought Stresses in Poa crymophila Keng Revealed by Integrative Transcriptomics and Metabolomics Analysis. Yan Wang, et al. Front Plant Sci. 2021;12:631117. PMC8058472, F8

Caption: Phenylpropanoid pathway. PAL, phenylalanine ammonia-lyase; C4H, cinnamate 4-hydroxylase; 4CL, 4-coumarate-CoA ligase. The monolignol biosynthetic branch: CCR, cinnamoyl-CoA reductase; CAD, cinnamyl alcohol dehydrogenase; HCT, hydroxycinnamoyl-CoA shikimate/quinate hydroxycinnamoyl transferase; C3H, 4-coumarate 3-hydroxylase; COMT, caffeic acid o-methyltransferase; CCoAOMT, caffeoyl-CoA o-methyltransferase; F5H, ferulate-5-hydroxylase. The flavonoids biosynthetic branch: CHS, chalcone synthase; CHI, chalcone isomerase; F3H, flavanone 3-hydroxylase; F3′H, flavonoid 3′-hydroxylase; FLS, flavonol synthase. Dash arrows refer to unspecified steps of a particular metabolic pathway. The colored boxes indicate metabolites that are significantly induced by both types of stress.
